Pathway figure: Immune Escape and Resistance to Checkpoint Inhibitor Therapies in Mismatch Repair Deficient Metastatic Colorectal Cancers
Paper: Mechanisms of Immune Escape and Resistance to Checkpoint Inhibitor Therapies in Mismatch Repair Deficient Metastatic Colorectal Cancers. Vito Amodio, et al. Cancers (Basel). 2021 Jun;13(11):2638. PMC8199207, F1
Automatic matches of the figure's words to Homo sapiens gene names (unchecked): CD4, CTNNB1, TAM, CD86, CD80, CD28, IL10

Caption: Genetic and non-genetic mechanisms of immune evasion in MSI tumors. MSI tumors may trigger a prolific immune response in the presence of CPIs, since they generate more tumor-specific antigens than MSS tumors, thereby inducing the immune surveillance (green panel). However, MSI tumors can deceive the immune system through several evasion patterns: (a) alterations in the JAK-STAT pathway compromise the immune response and negatively regulate PD-L1 expression; (b) MMR-deficient and -proficient neoplastic cells in the same tumor might impede the prolific response to CPIs; (c) the Wnt/β catenin pathway in MSI tumors contributes to T cell exclusion, favoring the immune escape; (d) the loss of antigenicity, due to the acquisition of mutations in specific genes (e.g., MHC class I, B2M), compromises the opportunity to present tumor-derived antigens to the immune system; (e), immune suppression exerted by Tregs, MDSC, and peculiar cytokines like TGF-β and IL-10 leads to an inhibitory activity towards the immune cells with cytotoxic properties allowing tumor proliferation, vascularization, and metastasis formation. T cm (central memory T), T em (effector memory T). (f) tumors may lose the ability to be immunogenic mainly by the expression of inhibitory immune checkpoints (e.g., PD-L1, VISTA) that induce T cell “anergy”; several checkpoint molecules are detectable on antigen presenting cells other than on the tumor cell surface such as PD-L1, PD-L2, CD80, CD86, Galectin 9, and B7-H3. In addition, VISTA is also present on T cells. Created with BioRender.com.
